MNXR142503: 3-hydroxyacyl-[acyl-carrier-protein] dehydrase

Reaction: R-3-hydroxylhe-3-Keto-C22-CoA + NADPH = NADP(+) + 3-hydroxy-C22-CoA
Not balanced or not checked.

The same reaction in each source database:
- ModelSEED rxn12935 (3-hydroxyacyl-[acyl-carrier-protein] dehydrase; FAS1_7_1): NADPH + R-3-hydroxylhe-3-Keto-C22-CoA = NADP + 3-hydroxy-C22-CoA
